CLB6 (SGD:S000003341)
GO-CAM causal activity model. Organism: Saccharomyces cerevisiae S288C.

Annotated activities:
- CLB6 has cyclin-dependent protein serine/threonine kinase regulator activity [PMID 14993267]
- CLB6 acts in positive regulation of DNA replication [PMID 8319908]
- CLB6 acts in G1/S transition of mitotic cell cycle [PMID 8253070]
- CLB6 acts in regulation of protein localization (input RNR4) [PMID 29263158]
- CLB6 acts in premeiotic DNA replication [PMID 9732268]
Other statements:
- CLB6 has no recorded location [GO_REF:0000015]